(R)-pantothenate biosynthesis in Sulfurimonas denitrificans (strain ATCC 33889 / DSM 1251) (Thiomicrospira denitrificans (strain ATCC 33889 / DSM 1251))

Class: Cofactor biosynthesis

Sub-pathway: (R)-pantoate from 3-methyl-2-oxobutanoate
Step 1 of 2: 3-methyl-2-oxobutanoate hydroxymethyltransferase, gene panB (Suden_1679), UniProt Q30PX5, EC 2.1.2.11
  (6R)-5,10-methylene-5,6,7,8-tetrahydrofolate + 3-methyl-2-oxobutanoate + H2O = 2-dehydropantoate + (6S)-5,6,7,8-tetrahydrofolate [RHEA:11824]
  Cofactors: Mg(2+)
  Location: Cytoplasm
  Function: Catalyzes the reversible reaction in which hydroxymethyl group from 5,10-methylenetetrahydrofolate is transferred onto alpha-ketoisovalerate to form ketopantoate.
  Evidence for the pathway: by sequence model

Sub-pathway: beta-alanine from L-aspartate
Step 1 of 1: Aspartate 1-decarboxylase, gene panD (Suden_0334), UniProt Q30TR6, EC 4.1.1.11
  L-aspartate + H(+) = beta-alanine + CO2 [RHEA:19497]
  Cofactors: pyruvate
  Location: Cytoplasm
  Function: Catalyzes the pyruvoyl-dependent decarboxylation of aspartate to produce beta-alanine.
  Evidence for the pathway: by sequence model

Sub-pathway: (R)-pantothenate from (R)-pantoate and beta-alanine
Step 1 of 1: Pantothenate synthetase, gene panC (Suden_0361), UniProt Q30TN9, EC 6.3.2.1
  (R)-pantoate + beta-alanine + ATP = (R)-pantothenate + AMP + diphosphate + H(+) [RHEA:10912]
  Location: Cytoplasm
  Evidence for the pathway: by sequence model
